EC 2.4.1.120: sinapate 1-glucosyltransferase

Reaction catalysed:
- (E)-sinapate + UDP-alpha-D-glucose = 1-O-(trans-sinapoyl)-beta-D-glucose + UDP
Comments:
- Some other hydroxycinnamates, including 4-coumarate, ferulate and caffeate, can also act as acceptors, more slowly.
- Only glucose esters, not glucosides, are formed (cf. EC 2.4.1.126).
Class: Transferases (EC 2.-.-.-) > Glycosyltransferases (EC 2.4.-.-) > Hexosyltransferases (EC 2.4.1.-)
Rhea reactions: (E)-sinapate + UDP-alpha-D-glucose = 1-O-(trans-sinapoyl)-beta-D-glucose + UDP (RHEA:13305)

Swiss-Prot proteins (6 in 2 organisms):
- Arabidopsis thaliana (Mouse-ear cress): UGT84A1 (Q5XF20), UGT84A2 (Q9LVF0), UGT84A3 (O23401), UGT84A4 (O23402)
- Punica granatum (Pomegranate): UGT84A23 (A0A193AUF6), UGT84A24 (A0A193AU77)
